KCNE1 (Homo sapiens): relations recorded in PhosphoSitePlus

KCNE1 has its phosphorylation controlled by PRKCB [PMID 21699843, 29452158, 32833978, 33373586].